COL27A1: pathway-derived functional interactions
Reactome functional interaction network. Organism: Homo sapiens.

COL27A1 acts on [catalysis, same complex] FYN.
COL27A1 is acted on by [activation, catalysis] PCOLCE.
COL27A1 is acted on by [activation] PCOLCE2.
COL27A1 is acted on by [catalysis, same complex, shared input] PTK2, PTK2B.
COL27A1 is acted on by [catalysis] ADAMTS14, ADAMTS2, ADAMTS3, BMP1, CRTAP, P3H1, PPIB, TLL1.
COL27A1 is functionally linked, without direction, to [same complex, shared input] ACTB, ACTBL2, ACTG1, ACTN1, ACTN2, ACTN4, CAV1, DMBT1, FLNA, FLNB, ITGA1, ITGA10, ITGA11, ITGA2, ITGA2B, ITGA3, ITGA4, ITGA5, ITGA6, ITGA7, ITGA8, ITGA9, ITGAD, ITGAE, ITGAL, ITGAM, ITGAV, ITGAX, ITGB1, ITGB2, ITGB4, ITGB5, ITGB6, ITGB7, ITGB8, ITGBL1, SERPINH1, VCL.
COL27A1 is functionally linked, without direction, to [same complex] FN1, LAMA1, LAMA2, LAMA3, LAMA4, LAMA5, LAMB1, LAMB2, LAMB3, LAMB4, LAMC1, LAMC2, LAMC3, NTN4.
COL27A1 is functionally linked, without direction, to [shared input] LIMS1, PARVA, PARVB.